Lipoyl synthase, mitochondrial (gene LIAS, UniProt O43766, HMDBP01674, locus 4p14); also called LS, Lip-syn, Lipoate synthase, Lipoic acid synthase

Organism: Homo sapiens
EC: 2.8.1.8
Location: Mitochondrion
General function: Involved in catalytic activity
Specific function: Catalyzes the radical-mediated insertion of two sulfur atoms into the C-6 and C-8 positions of the octanoyl moiety bound to the lipoyl domains of lipoate-dependent enzymes, thereby converting the octanoylated domains into lipoylated derivatives (By similarity).
Domains: Radical_SAM (PF04055)

Reactions:
Protein N(6)-(octanoyl)lysine + Hydrogen sulfide + S-Adenosylmethionine = protein N(6)-(lipoyl)lysine + Methionine + 5'-Deoxyadenosine (experimental data)
Protein N6-(octanoyl)lysine + Sulfur donor + S-Adenosylmethionine = Protein N6-(lipoyl)lysine + Methionine + 5'-Deoxyadenosine (experimental data; R07767)
Octanoyl-[acp] + Sulfur donor + S-Adenosylmethionine = Lipoyl-[acp] + Methionine + 5'-Deoxyadenosine (experimental data; R07768)

Pathways:
Lipoic acid metabolism (map00785); protein lipoylation via endogenous pathway

Associated metabolites:
S-Adenosylmethionine; Sulfide; 5'-Deoxyadenosine; N(6)-(Octanoyl)lysine; (S)-Lipoic acid (PMID 11389890, 9808738, 10403368, 15225307, 16246025); Hydrogen sulfide; L-Methionine

Gene Ontology:
Biological process: neural tube closure; inflammatory response; response to lipopolysaccharide; response to oxidative stress
Cellular component: mitochondrion
Function: lipoate synthase activity; catalytic activity; sulfurtransferase activity; 4 iron, 4 sulfur cluster binding; iron-sulfur cluster binding; transferase activity, transferring sulfur-containing groups; metal cluster binding; binding; transferase activity
Molecular function: lipoate synthase activity; 4 iron, 4 sulfur cluster binding; metal ion binding
Process: metabolic process; coenzyme metabolic process; lipoate biosynthetic process; lipoic acid biosynthetic process; lipoic acid metabolic process; cellular metabolic process; cofactor metabolic process

References:
PMID 14702039, PMID 15489334, PMID 11124703